A lipid-related gene of Mus musculus (LIPID MAPS Proteome Database).

EC Number: 3.1.4.12
Catalytic Activity: Sphingomyelin + H(2)O = N-acylsphingosine + phosphocholine.
Function: Converts sphingomyelin to ceramide. Also has phospholipase C activities toward 1,2-diacylglycerolphosphocholine and 1,2-diacylglycerolphosphoglycerol.
Similarity: Belongs to the acid sphingomyelinase family. {ECO:0000305}.
Similarity: Contains 1 saposin B-type domain. {ECO:0000255 PROSITE-ProRule:PRU00415}.
Subcellular Location: Lysosome.
Subunit: Monomer.
KEGG pathways: Lysosome; Sphingolipid metabolism
BioCyc pathways: sphingomyelin metabolism
Reactome pathways: Glycosphingolipid metabolism
GO function: hydrolase activity, acting on glycosyl bonds (IEA); sphingomyelin phosphodiesterase activity (IEA)
GO process: ceramide biosynthetic process (IEA); negative regulation of MAP kinase activity (IEA); positive regulation of apoptotic process (IEA); positive regulation of protein dephosphorylation (IEA); response to cocaine (IEA); response to drug (IEA); sphingomyelin catabolic process (IEA); termination of signal transduction (IEA)
GO component: extracellular space (IEA); extracellular vesicular exosome (IEA); lamellar body (IEA); lysosome (IEA)
Domains: Calcineurin-like phosphoesterase domain, apaH type; Metallo-dependent phosphatase-like; Saposin B; Saposin-like; Sphingomyelin phosphodiesterase

This is Smpd1, sphingomyelin phosphodiesterase 1, acid lysosomal (Mus musculus).